Left side:
- 4-phenylbutan-2-amine [4-phenylbutan-2-aminium]: CHEBI:195508; formula C10H16N, charge 1; SMILES CC([NH3+])CCc1ccccc1
- NAD(+) [NAD(1−)]: CHEBI:57540; formula C21H26N7O14P2, charge -1; SMILES NC(=O)c1ccc[n+]([C@@H]2O[C@H](COP(=O)([O-])OP(=O)([O-])OC[C@H]3O[C@@H](n4cnc5c(N)ncnc54)[C@H](O)[C@@H]3O)[C@@H](O)[C@H]2O)c1
- H2O [water]: CHEBI:15377; formula H2O, charge 0; SMILES O
Right side:
- 4-phenylbutan-2-one: CHEBI:195507; formula C10H12O, charge 0; SMILES CC(=O)CCc1ccccc1
- NH4(+) [ammonium]: CHEBI:28938; formula H4N, charge 1; SMILES [NH4+]
- NADH [NADH(2−)]: CHEBI:57945; formula C21H27N7O14P2, charge -2; SMILES NC(=O)C1=CN([C@@H]2O[C@H](COP(=O)([O-])OP(=O)([O-])OC[C@H]3O[C@@H](n4cnc5c(N)ncnc54)[C@H](O)[C@@H]3O)[C@@H](O)[C@H]2O)C=CC1
- H(+) [hydron]: CHEBI:15378; formula H, charge 1; SMILES [H+]
Reaction SMILES (left to right): CC([NH3+])CCC1=CC=CC=C1.NC(=O)C1=CC=C[N+]([C@@H]2O[C@H](COP(=O)([O-])OP(=O)([O-])OC[C@H]3O[C@@H](N4C=NC5=C4N=CN=C5N)[C@H](O)[C@@H]3O)[C@@H](O)[C@H]2O)=C1.[H]O[H]>>CC(=O)CCC1=CC=CC=C1.[H][N+]([H])([H])[H].NC(=O)C1=CN([C@@H]2O[C@H](COP(=O)([O-])OP(=O)([O-])OC[C@H]3O[C@@H](N4C=NC5=C4N=CN=C5N)[C@H](O)[C@@H]3O)[C@@H](O)[C@H]2O)C=CC1.[H+]
Status: approved, chemically balanced.

Enzymes curated in Swiss-Prot (1 proteins, 1 organisms):
- Streptomyces virginiae (Streptomyces cinnamonensis): ADK75_29445, Amine dehydrogenase (A0A0L8M630; experimental)

These participants make up RHEA:77047: 4-phenylbutan-2-amine + NAD(+) + H2O = 4-phenylbutan-2-one + NH4(+) + NADH + H(+)
Comment: Published in: Itoh, N., Yachi, C. and Kudome, T. Determining a novel NAD+-dependent amine dehydrogenase with a broad substrate range from Streptomyces virginiae IFO 12827: purification and characterization. Journal of Molecular Catalysis B: Enzymatic 10 (2000) 281–290. DOI:10.1016/S1381-1177(00)00111-9
